Drug: Briobacept (USAN)
KEGG drug D08877

## Properties
Formula: C2910H4542N814O878S24
Exact mass: 65706.9083
Mol weight: 65747.74
Type: Peptide
Sequence: DVRRGPRSLR GRDAPAPTPC NPAECFDPLV RHCVACGLLR TPRPKPAGAS SPAPRTALQP QESVGAGAGE AAVDKTHTCP PCPAPELLGG PSVFLFPPKP KDTLMISRTP EVTCVVVDVS HEDPEVKFNW YVDGVEVHNA KTKPREEQYN STYRVVSVLT VLHQDWLNGK EYKCKVSNKA LPAPIEKTIS KAKGQPREPQ VYTLPPSRDE LTKNQVSLTC LVKGFYPSDI AVEWESNGQP ENNYKTTPPV LDSDGSFFLY SKLTVDKSRW QQGNVFSCSV MHEALHNHYT QKSLSLSPG (Disulfide bridge: 79-79', 82-82')

## Efficacy
Immunosuppressant

## Targets
TNFSF13B (BAFF, CD257)

## Pathways of the targets
Cytokine-cytokine receptor interaction (hsa04060)
NF-kappa B signaling pathway (hsa04064)

## Classification
Target-based classification of drugs > Cytokines and receptors > Cytokines > Tumor necrosis factors > TNFSF13B (BAFF, CD257)

## Comment
Briobacept is a fusion protein consisting of human BR3 and human IgG1 Fc.
Treatment of autoimmune disease

## Cross-references
CAS: 869881-54-9
PubChem: 96025560
